Candidate Homo sapiens genes, from OCR of the figure and alias matching: DGAT2, SCD, VDAC2, TSPO, TG, PSD, CYP11A1, CYB5R3

Caption: Lipid metabolism-related proteins and pathways involving mitochondria-associated membranes. Abbreviations: CE: cholesterol ester; TG: cholesterol ester; ACAT1: Acetyl-CoA Acetyltransferase 1; DGAT2: Acyl CoA: Diacylglycerol Acyltransferase 2; SCD: Stearoyl-CoA desaturase; PSS1/2: PS synthase-1/2; PS: Phosphatidylserine; PE: phospha-tidylethanolamine; PSD: PS decarboxylases; PEMT-2: phosphatidylethanolame-N-methyltransferase 2; PC: phosphatidylcholine; FACL4: Acyl CoA synthetase long chain family member 4; STARD1: START domain-containing protein 1; VDAC2: voltage-dependent anion channel 2; TSPO: translocator protein; ATAD3: AAA domain-containing protein 3; CYP11A1: Cytochrome P450 Family 11 Subfamily A Member 1; ORP5/8: oxysterol-binding protein-related proteins5/8; PTPIP51: Protein tyrosine phosphatase-interacting protein 51; CYB5R3: Cytochrome B5 Reductase 3; PI(4)P: Phosphatidylinositol4-phosphate
Paper: Mitochondria-Associated Membranes as Key Regulators in Cellular Homeostasis and the Potential Impact of Exercise on Insulin Resistance. Xi Li, et al. Int J Mol Sci. 2024 Mar;25(6). PMC10970480, F2
Pathway figure: Lipid metabolism-related proteins and pathways involving mitochondria-associated membranes
